Hepatic SHP, decreased
Key event 2423, AOP-Wiki

Level of organisation: Cellular
Upstream events: Inhibition, Intestinal FXR
Downstream events: Activated, LXR

Part of:
- NFE2/Nrf2 repression to steatosis (AOP 232, as key event)